Neural crest cell differentiation and migration enabled by mir1-1 Drer
GO-CAM causal activity model. Organism: Danio rerio.
Gene products: mir1-1

Activities:
1. activity of mir1-1 [PMID 33680101]
   is causally upstream of or within neural crest cell differentiation [PMID 33680101]
2. activity of mir1-1 [PMID 33680101]
   is causally upstream of or within neural crest cell migration [PMID 33680101]